Reaction: L-Lactate + 3-(4,5-Dimethylthiazolyl)-2,5-diphenyltetrazolium bromide <-> Pyruvate + Reduced 3-(4,5-Dimethylthiazolyl)-2,5-diphenyltetrazolium bromide (SABIO-RK)
MetaNetX Reaction: MNXR172300

Escherichia coli: Acting on the CH-OH group of donors (EC 1.1).
  L-Lactate + 3-(4,5-Dimethylthiazolyl)-2,5-diphenyltetrazolium bromide => Pyruvate + Reduced 3-(4,5-Dimethylthiazolyl)-2,5-diphenyltetrazolium bromide; rate law Michaelis-Menten; pH 8, 23 °C; Vmax 0.0005167 mol s^-1 g^-1, concentration(3-(4,5-Dimethylthiazolyl)-2,5-diphenyltetrazolium bromide) 0.06 mg/ml, Km(L-Lactate) 0.00012 M, concentration(L-Lactate) 0 to 0.01 M